Pathway: pentose phosphate pathway
Organism: Acinetobacter baumannii (strain AB307-0294)

Class: Carbohydrate degradation

Sub-pathway: D-ribose 5-phosphate from D-ribulose 5-phosphate (non-oxidative stage)
Step 1 of 1: Ribose-5-phosphate isomerase A, gene rpiA (ABBFA_001537), UniProt B7H207, EC 5.3.1.6
  aldehydo-D-ribose 5-phosphate = D-ribulose 5-phosphate [RHEA:14657]
  Function: Catalyzes the reversible conversion of ribose-5-phosphate to ribulose 5-phosphate.
  Evidence for the pathway: by sequence model
